(Gal)2 (GlcNAc)8 (Man)3
KEGG glycan G04171

## Properties
  Mass: 2454.3
  Composition: (Gal)2 (GlcNAc)8 (Man)3

## Cross-references
  CCSD
  GlyTouCan: G65186SE
  JCGGDB: JCGG-STR010747
